tetraacyldisaccharide 4'-kinase
KEGG ortholog K00912
Symbol: lpxK
EC: 2.7.1.130

Reactions catalysed:
  ATP + Lipid A disaccharide <=> ADP + 2,3,2'3'-Tetrakis(3-hydroxytetradecanoyl)-D-glucosaminyl-1,6-beta-D-glucosamine 1,4'-bisphosphate (R04657)

Pathways:
  Lipopolysaccharide biosynthesis (map00540)
  Metabolic pathways (map01100)

Modules:
  KDO2-lipid A biosynthesis, Raetz pathway, LpxL-LpxM type (M00060)
  KDO2-lipid A biosynthesis, Raetz pathway, non-LpxL-LpxM type (M00866)

Functional classification:
  KEGG Orthology (KO) > Brite Hierarchies > Protein families: metabolism > Lipopolysaccharide biosynthesis proteins
  Enzymes > 2. Transferases > 2.7  Transferring phosphorus-containing groups > 2.7.1  Phosphotransferases with an alcohol group as acceptor > 2.7.1.130  tetraacyldisaccharide 4'-kinase
  Lipopolysaccharide biosynthesis proteins > Lipid A

Genes in model organisms:
  Arabidopsis thaliana (thale cress): LpxK
  Escherichia coli K-12 MG1655: lpxK
  Oryza sativa japonica (Japanese rice): 4342172
  Pseudomonas aeruginosa PAO1: lpxK

Cross-references:
  COG: COG1663
  GO: 0009029

References:
  Li C et al. Pathway for lipid A biosynthesis in Arabidopsis thaliana resembling that of Escherichia coli. Proc Natl Acad Sci U S A 108:11387-92 (2011) doi:10.1073/pnas.1108840108
